carboxyatractyloside
Mus musculus, Comparative Toxicogenomics Database, MeSH C003853

Effects on cell and tissue processes:
- [carboxyatractyloside co-treated with Adenosine Diphosphate] results in decreased cellular respiration, in Liver, Mitochondria (PMID 36725022)
- carboxyatractyloside results in decreased mitochondrial ATP transmembrane transport, in Mitochondria, Liver (PMID 26358042)
- carboxyatractyloside results in increased negative regulation of ATP:ADP antiporter activity, in Liver, Mitochondria (PMID 24863614)
- carboxyatractyloside results in decreased positive regulation of mitochondrial depolarization, in Mitochondria, Liver (PMID 26358042)
- citraconic acid inhibits the reaction [carboxyatractyloside results in decreased positive regulation of mitochondrial depolarization], in Mitochondria, Liver (PMID 26358042)
- itaconic acid inhibits the reaction [carboxyatractyloside results in decreased positive regulation of mitochondrial depolarization], in Mitochondria, Liver (PMID 26358042)
- LY 266500 inhibits the reaction [carboxyatractyloside results in decreased positive regulation of mitochondrial depolarization], in Mitochondria, Liver (PMID 26358042)
- malonic acid inhibits the reaction [carboxyatractyloside results in decreased positive regulation of mitochondrial depolarization], in Mitochondria, Liver (PMID 26358042)
